Curated chemical-gene interactions, Comparative Toxicogenomics Database
Organism: Homo sapiens

Interactions in context:
- DEK protein results in increased secretion of the compound (PMID 28558019)
- the compound binds to and results in decreased activity of HRH3 protein (PMID 17169555)

Compound: dimethylamine (MeSH C034516)
